Pathway: tRNA-queuosine biosynthesis
Organism: Borrelia garinii subsp. bavariensis (strain ATCC BAA-2496 / DSM 23469 / PBi) (Borreliella bavariensis)

Class: tRNA modification

Member: S-adenosylmethionine:tRNA ribosyltransferase-isomerase, gene queA (BG0021), UniProt Q662Z1, EC 2.4.99.17
  7-aminomethyl-7-carbaguanosine(34) in tRNA + S-adenosyl-L-methionine = epoxyqueuosine(34) in tRNA + adenine + L-methionine + 2 H(+) [RHEA:32155]
  Location: Cytoplasm
  Function: Transfers and isomerizes the ribose moiety from AdoMet to the 7-aminomethyl group of 7-deazaguanine (preQ1-tRNA) to give epoxyqueuosine (oQ-tRNA).
  Evidence for the pathway: by sequence model
Member: Queuine tRNA-ribosyltransferase, gene tgt (BG0835), UniProt Q65ZW4, EC 2.4.2.29
  7-aminomethyl-7-carbaguanine + guanosine(34) in tRNA = 7-aminomethyl-7-carbaguanosine(34) in tRNA + guanine [RHEA:24104]
  Cofactors: Zn(2+)
  Evidence for the pathway: by sequence model
